Organism: Staphylococcus aureus (strain Mu50 / ATCC 700699)

Sub-pathway: glutaryl-CoA from L-lysine
Step 6 of 6: Dihydrolipoyllysine-residue succinyltransferase component of 2-oxoglutarate dehydrogenase complex, gene odhB (SAV1412), UniProt Q99U75, EC 2.3.1.61
  N(6)-[(R)-dihydrolipoyl]-L-lysyl-[protein] + succinyl-CoA = N(6)-[(R)-S(8)-succinyldihydrolipoyl]-L-lysyl-[protein] + CoA [RHEA:15213]
  Cofactors: (R)-lipoate

Pathway: L-lysine degradation via saccharopine pathway (amino-acid degradation) in Staphylococcus aureus (strain Mu50 / ATCC 700699).
